Curated lipid reactions of one Rattus norvegicus enzyme (SwissLipids):

1. 2 H+ + O2 + 20S-hydroxycholecalciferol + 2 reduced [adrenodoxin] => H2O + 20S,24R-dihydroxycholecalciferol + 2 oxidized [adrenodoxin] (RHEA:49205)
2. O2 + 2 reduced [adrenodoxin] + 2 H+ + 20S-hydroxycholecalciferol => H2O + 20S,24S-dihydroxycholecalciferol + 2 oxidized [adrenodoxin] (RHEA:49209)
3. 2 reduced [adrenodoxin] + O2 + 2 H+ + 20S-hydroxycholecalciferol => 20S,25-dihydroxycholecalciferol + 2 oxidized [adrenodoxin] + H2O (RHEA:49213)
4. calcitriol + 2 H+ + O2 + 2 reduced [adrenodoxin] => H2O + calcitetrol + 2 oxidized [adrenodoxin] (RHEA:24965)
5. O2 + 2 H+ + calcitetrol + 2 reduced [adrenodoxin] => (1S)-1,25-dihydroxy-24-oxocalciol + 2 H2O + 2 oxidized [adrenodoxin] (RHEA:24973)
6. O2 + (1S)-1,25-dihydroxy-24-oxocalciol + 2 H+ + 2 reduced [adrenodoxin] => (1S)-1,23,25-trihydroxy-24-oxocalciol + H2O + 2 oxidized [adrenodoxin] (RHEA:24977)
7. 2 H+ + 20S,23-dihydroxycholecalciferol + 2 reduced [adrenodoxin] + O2 => 2 oxidized [adrenodoxin] + H2O + 20S,23,24-trihydroxycholecalciferol (RHEA:49393)
8. 2 H+ + 2 reduced [adrenodoxin] + 20S,23-dihydroxycholecalciferol + O2 => H2O + 20S,23,25-trihydroxycholecalciferol + 2 oxidized [adrenodoxin] (RHEA:49397)

The entry described above is Cyp24a1 (1,25-dihydroxyvitamin D(3) 24-hydroxylase, mitochondrial, Q09128), Rattus norvegicus.